A-971432
Type: synthetic organic

Targets:
- S1P1 receptor [S1PR1] (agonist; pIC50 6.4; human; PMID 26509640)
- S1P5 receptor [S1PR5] (agonist, selective; pEC50 8.2; human; PMID 26509640, 29688337)
- S1P5 receptor [S1PR5] (agonist, selective; pEC50 8.4; human; PMID 26509640)